Thiamine diphosphate biosynthesis in Parvibaculum lavamentivorans (strain DS-1 / DSM 13023 / NCIMB 13966)

Class: Cofactor biosynthesis

Member: Phosphomethylpyrimidine synthase, gene thiC (Plav_2149), UniProt A7HV30, EC 4.1.99.17
  5-amino-1-(5-phospho-beta-D-ribosyl)imidazole + S-adenosyl-L-methionine = 4-amino-2-methyl-5-(phosphooxymethyl)pyrimidine + CO + 5'-deoxyadenosine + formate + L-methionine + 3 H(+) [RHEA:24840]
  Cofactors: [4Fe-4S] cluster
  Function: Catalyzes the synthesis of the hydroxymethylpyrimidine phosphate (HMP-P) moiety of thiamine from aminoimidazole ribotide (AIR) in a radical S-adenosyl-L-methionine (SAM)-dependent reaction.
  Evidence for the pathway: by sequence model
